Target: CD28
Class: protein
Family: CD molecules; Other immune checkpoint proteins
Genes: human CD28; mouse Cd28; rat Cd28

Ligands:
lulizumab pegol (antibody, binding, selective; pKd 9.3-9.4; human; PMID 24081989)